Organism: Homo sapiens
Category: Metabolite Pathway / Drug Action

## Summary
Butriptyline is an H1-antihistamine. H1-antihistamines interfere with the agonist action of histamine at the H1 receptor and are administered to attenuate inflammatory process in order to treat conditions such as allergic rhinitis, allergic conjunctivitis, and urticaria. H1-antihistamines act on H1 receptors in T-cells to inhibit the immune response, in blood vessels to constrict dilated blood vessels, and in smooth muscles of lungs and intestines to relax those muscles. H1-antihistamines interfere with the agonist action of histamine at the H1 receptor and are administered to attenuate inflammatory process in order to treat conditions such as allergic rhinitis, allergic conjunctivitis, and urticaria. H1-antihistamines act on H1 receptors in T-cells to inhibit the immune response, in blood vessels to constrict dilated blood vessels, and in smooth muscles of lungs and intestines to relax those muscles. Allergies causes blood vessel dilation which causes swelling (edema) and fluid leakage. Butriptyline also inhibits the H1 histamine receptor on bronchiole smooth muscle myocytes. This normally activates the Gq signalling cascade which activates phospholipase C which catalyzes the production of Inositol 1,4,5-trisphosphate (IP3) and Diacylglycerol (DAG). Because of the inhibition, IP3 doesn't activate the release of calcium from the sarcoplasmic reticulum, and DAG doesn't activate the release of calcium into the cytosol of the endothelial cell. This causes a low concentration of calcium in the cytosol, and it, therefore, cannot bind to calmodulin.Calcium bound calmodulin is required for the activation of myosin light chain kinase. This prevents the phosphorylation of myosin light chain 3, causing an accumulation of myosin light chain 3. This causes muscle relaxation, opening up the bronchioles in the lungs, making breathing easier.

## Proteins
Protein kinase C alpha type (PRKCA, P17252); Myosin light chain kinase, smooth muscle (MYLK, Q15746); Histamine H1 receptor (HRH1, P35367); Voltage-dependent P/Q-type calcium channel subunit alpha-1A (CACNA1A, O00555); Voltage-dependent L-type calcium channel subunit beta-1 (CACNB1, Q02641); Voltage-dependent calcium channel subunit alpha-2/delta-2 (CACNA2D2, Q9NY47); Inositol 1,4,5-trisphosphate receptor type 1 (ITPR1, Q14643); Myosin light chain 3 (MYL3, P08590); Calmodulin-1 (CALM1, P0DP23); Phospholipase; Calmodulin; Kinase

## Genes in the diagram
GNAQ, PLCB1, PPP1CB

## Compounds and other labels in the diagram
Calcium; diacylglycerol; Histamine; Inhibition; Inositol 1,4,5-trisphosphate; Magnesium; Manganese; Phosphatidylinositol 4,5-bisphosphate; Protein

## References
PMID 29126136, PMID 17139284, PMID 17016423, PMID 26499181, PMID 6385987, PMID 7925473, PMID 12508121, PMID 3417683, PMID 3357795, PMID 2789520, PMID 11118617, PMID 10760467, PMID 9628581, PMID 10198165, PMID 8575746

Pathway: Butriptyline H1 Antihistamine Smooth Muscle Relaxation Action Pathway (SMP0174971, PW176657)